Organism: Pseudomonas aeruginosa PAO1
Source: PAMDB

## Proteins
UDP-4-amino-4-deoxy-L-arabinose--oxoglutarate aminotransferase (arnB, PA3552)

## Metabolites
dTDP-D-glucose; Thymidine 5'-triphosphate; Coenzyme A; Glucose 1-phosphate; Oxoglutaric acid; Water; Pyrophosphate; Uridine 5'-monophosphate; Uridine diphosphate-N-acetylglucosamine; Uridine 5'-diphosphate; Hydrogen Ion; Acetyl-CoA; L-Glutamic acid; dTDP

Pathway: Secondary Metabolites: enterobacterial common antigen biosynthesis